Polyunsaturated fatty acid biosynthesis in Punica granatum (Pomegranate)

Class: Lipid metabolism

Member: Delta(12)-acyl-lipid-desaturase, gene FAD12, UniProt Q84VT2, EC 1.14.19.-
  Location: Membrane; Multi-pass membrane protein
  Function: Delta(12)-fatty acid desaturase producing in a heterologous system linoleic acid (18:2(9Z,12Z)) and to a lower extent hexadecadienoic acid (16:2(9Z,12Z)).
Member: Bifunctional fatty acid conjugase/Delta(12)-oleate desaturase, gene FADX, UniProt Q84UB8, EC 1.14.19.-, 1.14.19.16
  a (9Z,12Z)-octadecadienoyl-containing glycerolipid + 2 Fe(II)-[cytochrome b5] + O2 + 2 H(+) = a (9Z,11E,13Z)-octadeca-9,11,13-trienoyl-containing glycerolipid + 2 Fe(III)-[cytochrome b5] + 2 H2O [RHEA:46532] PMID:12354116
  Location: Membrane; Multi-pass membrane protein
  Function: Converts a single cis double bond at position 12 of linoleate incorporated into phosphatidylcholine into conjugated 11-trans and 13-cis double bonds (PubMed:12354116, PubMed:12464604, PubMed:25000918). Produces punicic acid (18:3(9Z,11E,13Z)) from linoleic acid and conjugated octadecatetraenoic fatty acid from gamma-linolenic acid (PubMed:12354116, PubMed:25000918). No activity with cis- and trans-vaccenic acid, alpha-linolenic acid or homo-gamma-linolenic acid (PubMed:12354116). 16:2(9Z,12Z), 18:3(9Z,12Z,15Z) and 18:2(9Z,12Z) are substrates for the conjugase to form trans-Delta(11) and cis-Delta(13) double bonds (PubMed:12464604). No activity on the cis-Delta(9) double bonds of oleic and palmitoleic acids (PubMed:12464604).
